Reaction: GDP + Cellulose = GDP-alpha-D-glucose
Not balanced or not checked.
Compounds:
- GDP (MNXM1103285; chebi:58189), C10H12N5O11P2, charge -3, SMILES NC1=NC2=C(N=CN2[C@@H]2O[C@H](COP(=O)([O-])OP(=O)([O-])[O-])[C@@H](O)[C@H]2O)C(=O)N1
- Cellulose (MNXM94643; seedM:cpd11746)
- GDP-alpha-D-glucose (MNXM731345; chebi:62230), C16H23N5O16P2, charge -2, SMILES NC1=NC2=C(N=CN2[C@@H]2O[C@H](COP(=O)([O-])OP(=O)([O-])O[C@H]3O[C@H](CO)[C@@H](O)[C@H](O)[C@H]3O)[C@@H](O)[C@H]2O)C(=O)N1

The same reaction in each source database:
- ModelSEED: GDP + Cellulose = GDP-glucose

Names: GDP-glucose:1,4-beta-D-glucan 4-beta-D-glucosyltransferase; R06030; cellulose synthase (GDP-forming)
EC numbers: 2.4.1.29 (cellulose synthase (GDP-forming))
Source identifiers: ModelSEED rxn15559
MetaNetX MNXR173446
